Data on one enzyme class from the literature (BRENDA) (part 9 of 24)
Reaction: (Xylbeta(1-4))n + H2O = (Xylbeta(1-4))n-m + (Xylbeta(1-4))m

Maalej, I.; Belhaj, I.; Masmoudi, N.F.; Belghith, H. Highly thermostable xylanase of the thermophilic fungus Talaromyces thermophilus: purification and characterization (2009), Appl. Biochem. Biotechnol., 158, 200-212.
Organisms: Thermomyces dupontii
Substrates and products: birchwood xylan + H2O -> ?
Metals and ions: Ag+ (activates); Co2+ (activates); Cu2+ (activates)
Inhibitors (-): Ba2+; Hg2+; Mn2+
Subunits: monomer (1 * 25000, SDS-PAGE)
Molecular weight: 25000 Da (gel filtration)
pH range: 4-10
Temperature optimum: 75 °C
Thermal stability: 50-100 °C (high thermal stability for 7 days, half-life of the xylanase at 100°C is 60 min)
Purification: to homogeneity by ammonium sulfate precipitation, anion exchange chromatography, and gel filtration
Application: industry (application as a pre-bleaching aid of apparent importance for pulp and paper industries)

Li, N.; Shi, P.; Yang, P.; Wang, Y.; Luo, H.; Bai, Y.; Zhou, Z.; Yao, B. Cloning, expression, and characterization of a new Streptomyces sp. S27 xylanase for which xylobiose is the main hydrolysis product (2008), Appl. Biochem. Biotechnol., 159, 521-531.
Organisms: Streptomyces sp. S27
Substrates and products: birchwood xylan + H2O -> D-xylose + xylobiose + xylotriose + ? (main hydrolysis product of xylan is xylobiose (more than 75%)); oat spelt xylan + H2O -> xylobiose + D-xylose + xylotriose + ? (main hydrolysis product of xylan is xylobiose (more than 75%))
Metals and ions: Cr3+ (10 mM enhances the enzyme activity by 16.3%)
Activators (+): beta-mercaptoethanol (enhances the activity about 1.3- and 1.6fold at the concentrations of 1 and 10 mM, respectively); expression level of XynBS27 increases with induction time
Inhibitors (-): Ag+ (strongly inhibits by 69.1% even at the concentration of 1 mM); Ca2+ (10 mM reduces the enzyme activity by 9.7%); Co2+ (10 mM reduces the enzyme activity by 26.1%); Cu2+ (10 mM reduces the enzyme activity by 49.6%); Fe2+ (10 mM reduces the enzyme activity by 31.0%); Fe3+ (10 mM reduces the enzyme activity by 11.3%); Hg2+ (1 mM completely inhibits); K+ (10 mM reduces the enzyme activity by 11.1%); Li+ (10 mM reduces the enzyme activity by 16.1%); EDTA, Ni2+, Zn2+ and Mg2+ have no effect on activity; Na+ (10 mM reduces the enzyme activity by 9.8%); Pb2+ (10 mM reduces the enzyme activity by 32.9%); SDS (10 mM reduces the enzyme activity by 59.2%)
kcat: 1737 s-1 for birchwood xylan; 3475 s-1 for oat spelt xylan
Specific activity: 3272 µmol/min/mg (purified enzyme)
Molecular weight: 21000 Da (sequence analysis)
pH optimum: 6.5
Temperature optimum: 65 °C
pH stability: 4-12 (XynBS27 shows good pH stability and retains more than 80% of the maximum activity after incubation at 37°C for 1 h. Between 5-8 retains over 65% of its activity)
Storage: 4°C
Cloning: into the pPIC9 vector and overexpressed in Pichia pastoris GS115
Purification: recombinant XynBS27 purified to electrophoretic homogeneity by anion exchange chromatography
Application: industry (XynBS27 has several advantageous properties such as high specific activity, good activity over broad pH range, excellent pH stability, and being suitable for xylobiose production. These significant characteristics suggest that XynBS27 may be a good candidate in industrial application)

Liu, J.R.; Duan, C.H.; Zhao, X.; Tzen, J.T.; Cheng, K.J.; Pai, C.K. Cloning of a rumen fungal xylanase gene and purification of the recombinant enzyme via artificial oil bodies (2008), Appl. Microbiol. Biotechnol., 79, 225-233.
Organisms: Neocallimastix patriciarum
Substrates and products: no activity against carboxy methyl cellulose, beta-glucan, lichenan, laminarin, agarose, starch, and kappa-carageenan; oat spelt xylan + H2O -> ?
Activators (+): in the insoluble fraction of cell lysate or embedding in artificial oil bodies, XynS20-intein M-oleosin does not show any enzymatic activity. After release from artificial oil bodies by inclusion of DTT to induce intein linker self-splicing, XynS20 reveals a xylanase activity band of about 36 kDa
Specific activity: 1983 µmol/min/mg (toward oat spelt xylan)
Molecular weight: 36000 Da (sequence analysis)
pH optimum: 6
pH range: 5-6
Temperature optimum: 45 °C
pH stability: 4-7 (when pH is below 4.0 or above 7.0, less than 60% of the optimal activity is retained and the enzyme shows no activity at pH 9.0)
Thermal stability: 30-55 °C (at temperatures below 30°C and above 55°C, enzyme activity is less than 50% of that at the optimal temperature)
Cloning: DNA fragments of xynS20 genes subcloned into vector pOSP2. XynS20 expressed as a recombinant protein fused to the N-terminus of oleosin by a linker polypeptide, intein M, in Escherichia coli
Purification: affinity-purified by formation of artificial oil bodies

Li, N.; Meng, K.; Wang, Y.; Shi, P.; Luo, H.; Bai, Y.; Yang, P.; Yao, B. Cloning, expression, and characterization of a new xylanase with broad temperature adaptability from Streptomyces sp. S9 (2008), Appl. Microbiol. Biotechnol., 80, 231-240.
Organisms: Streptomyces sp. S9
Substrates and products: birchwood xylan + H2O -> D-xylose + xylobiose + ? (xylose and xylobiose are the predominant products); oat spelt xylan + H2O -> D-xylose + xylobiose + ? (xylose and xylobiose are the predominant products)
Metals and ions: Cr3+ (10 mM enhances the activity about 1.3fold)
Activators (+): beta-mercaptoethanol (10 mM enhances the activity about 1.6fold); Na+, Ca2+, Ni2+, Mg2+, Fe3+, Zn2+, Li+, EDTA and sodium dodecyl sulfate have no effect
Inhibitors (-): Ag+ (1 mM strongly inhibits); Co2+ (10 mM partialy inhibits); Cu2+ (10 mM partialy inhibits); Hg2+ (1 mM completely inhibits); K+ (10 mM partialy inhibits); Mn2+ (10 mM partialy inhibits); Na+, Ca2+, Ni2+, Mg2+, Fe3+, Zn2+, Li+, EDTA and sodium dodecyl sulfate have no effect; Pb2+ (10 mM partialy inhibits)
Specific activity: 63.6 µmol/min/mg (culture supernatant); 453.7 µmol/min/mg (7.1fold purified enzyme)
Subunits: monomer (1 * 46000, SDS-PAGE)
Molecular weight: 46000 Da (1 * 46000, SDS-PAGE)
pH optimum: 6.5
Temperature optimum: 60 °C
Thermal stability: 50-80 °C (retains more than 65% of the maximum activity)
Storage: 4°C, 0.2 M Na2HPO4, 0.1 M citric acid, pH 6.5
Cloning: into pET-22b(+) vector and expressed in Escherichia coli BL21 (DE3)
Purification: to electrophoretic homogeneity by ammonium sulfate precipitation, ion exchange chromatography, and hydrophobic interaction chromatography, 7.1fold purified, with a final activity yield of 18.1%
Application: industry (favorable properties of XynAS9, such as high activity over a wide temperature range, good thermal and pH stability, and less complex hydrolysis products, make this xylanase promising for various applications in the animal feed and biofuel industries)

Manimaran, A.; Kumar, K.S.; Permaul, K.; Singh, S. Hyper production of cellulase-free xylanase by Thermomyces lanuginosus SSBP on bagasse pulp and its application in biobleaching (2009), Appl. Microbiol. Biotechnol., 81, 887-893.
Organisms: Thermomyces lanuginosus
Activators (+): bagasse pulp (Thermomyces lanuginosus SSBP produces high level of cellulase-free xylanase during growth on a cheap bagasse pulp carbon source after 120 h); higher level of xylanase activity is obtained in solid-state cultures than in submerged cultures after 120 h with 10% inoculum
Application: industry (Thermomyces lanuginosus SSBP has potential applications due to its high productivity of xylanase and its efficiency in pulp bleaching)

Li, N.; Shi, P.; Yang, P.; Wang, Y.; Luo, H.; Bai, Y.; Zhou, Z.; Yao, B. A xylanase with high pH stability from Streptomyces sp. S27 and its carbohydrate-binding module with/without linker-region-truncated versions (2009), Appl. Microbiol. Biotechnol., 83, 99-107.
Organisms: Streptomyces sp. S27
Substrates and products: birchwood xylan + H2O -> D-xylose + xylobiose + ? (with soluble xylan after 12 h of incubation, about 15% (w/w) of the total reaction products is xylose, and 85% is xylobiose); carbohydrate-binding module (CBM) of XynAS27 plays a key role in the hydrolysis of insoluble substrate, and the CBM and linker region are also important for the enzyme stability, and the linker region contributes more; oat spelt xylan + H2O -> D-xylose + xylobiose + ? (with soluble xylan after 12 h of incubation, about 15% (w/w) of the total reaction products is xylose, and 85% is xylobiose. Comparing with the soluble xylan, the activities of XynAS27, XynAS27cd, and XynAS27cdl on insoluble xylan are lower, about 56%, 23% and 24% of the activities on soluble substrate, respectively)
Activators (+): beta-mercaptoethanol (10 mM enhances the activities of XynAS27, XynAS27cd, and XynAS27cdl by about 1.5, 1.7, and 1.4fold, respectively)
Inhibitors (-): Ag+ (1 mM inhibits about 60% of the activity of XynAS27, and less than 20% of the activities of XynAS27cd and XynAS27cdl); Co2+ (10 mM partially inhibits the activity of XynAS27); Cu2+ (strongly inhibits); Fe3+ (10 mM partially inhibits the activity of XynAS27); Hg2+ (almost completely inhibits); Ni2+ (10 mM partially inhibits the activity of XynAS27); Pb2+ (10 mM partially inhibits the activity of XynAS27); SDS (almost completely inhibits); Zn2+ (10 mM partially inhibits the activity of XynAS27)
Specific activity: 790.7 µmol/min/mg (XynAS27); 1251 µmol/min/mg (XynAS27cdl); 1279 µmol/min/mg (XynAS27cd)
Variants: truncated versions xynAS27cd (CBM-linker-truncated version) and xynAS27cdl (CBM-truncated version) show less pH and thermal stability, and less affinity and hydrolytic activity to insoluble substrate than the intact one
Subunits: x * 47000, SDS-PAGE, XynAS27. x * 33000, SDS-PAGE, XynAS27cd. x * 34000, SDS-PAGE, XynAS27cdl
Molecular weight: 33000 Da (x * 47000, SDS-PAGE, XynAS27. x * 33000, SDS-PAGE, XynAS27cd. x * 34000, SDS-PAGE, XynAS27cdl); 34000 Da (x * 47000, SDS-PAGE, XynAS27. x * 33000, SDS-PAGE, XynAS27cd. x * 34000, SDS-PAGE, XynAS27cdl); 47000 Da (x * 47000, SDS-PAGE, XynAS27. x * 33000, SDS-PAGE, XynAS27cd. x * 34000, SDS-PAGE, XynAS27cdl)
pH stability: 2.2-12
Cloning: intact, CBM-truncated and CBM-linker-truncated versions cloned into vector pET-22b(+) and expressed in Escherichia coli BL21 (DE3)
Purification: intact, CBM-truncated and CBM-linker-truncated versions of the mature proteins purified to electrophoretic homogeneity, by ion exchange chromatography or gel filtration
Application: industry (XynAS27 may be a compelling tool for the food industry because it generates xylobiose (85% w/w) as the main product of xylan hydrolysis)

Ziaie-Shirkolaee, Y.; Talebizadeh, A.; Soltanali, S. Comparative study on application of T. lanuginosus SSBP xylanase and commercial xylanase on biobleaching of non wood pulps (2008), Biores. Technol., 99, 7433-7437.
Organisms: synthetic construct, Thermomyces lanuginosus
Substrates and products: birchwood xylan + H2O -> D-xylose + ? [Thermomyces lanuginosus]; birchwood xylan + H2O -> xylose + ? [synthetic construct]; releases chromophoric material from bagasse pulp. Amounts of reducing sugars released by the enzyme from bagasse pulp are significantly greater than that released from wheat and rice straw pulps. It decreases the kappa number of pulps, improves pulp brightness and reduces the chlorine dioxide consumption on pulp [Thermomyces lanuginosus, synthetic construct]
Molecular weight: 23600 Da [Thermomyces lanuginosus]
pH optimum: 5.5 [synthetic construct]; 6.5 [Thermomyces lanuginosus]
Temperature optimum: 60 °C [Thermomyces lanuginosus, synthetic construct]
pI: 3.8 [Thermomyces lanuginosus]
pH stability: 6.5-12 [Thermomyces lanuginosus]
Application: industry (xylanase has potential in bleach boosting and reducing the consumption elemental chlorine-free bleaching sequence. Effects produced are dependent on the enzyme and pulp type used. No correlation between the xylanase-induced brightness gains and possible savings of chlorine dioxide. Use of xylanases for pulp bleaching can boost pulp brightness or alternatively decrease the amounts of bleaching chemicals consumed, which in turn may result in respective reductions of the absorbable organic halogens and chloride levels of the bleach wastewaters and alleviate the environmental impact of the industry) [Thermomyces lanuginosus, synthetic construct]

Chiku, K.; Uzawa, J.; Seki, H.; Amachi, S.; Fujii, T.; Shinoyama, H. Characterization of a novel polyphenol-specific oligoxyloside transfer reaction by a family 11 xylanase from Bacillus sp. KT12 (2008), Biosci. Biotechnol. Biochem., 72, 2285-2293.
Organisms: Aspergillus niger, Aspergillus niger IFO 31628, Penicillium expansum, Penicillium expansum IFO 8800, Trichoderma viride, Bacillus subtilis, Bacillus subtilis KT12
Substrates and products: 4-methoxyphenol + H2O -> ? (weak transxylosylation activity) [Bacillus subtilis]; ascorbic acid + H2O -> ? (weak transxylosylation activity) [Bacillus subtilis]; beech wood xylan + H2O -> ? [Aspergillus niger, Trichoderma viride, Penicillium expansum, Penicillium expansum IFO 8800, Aspergillus niger IFO 31628]; beech wood xylan + H2O -> ? (strong transxylosylation activity) [Bacillus subtilis]; caffeic acid + H2O -> ? (weak transxylosylation activity) [Bacillus subtilis]; catechin + H2O -> ? (strong transxylosylation activity) [Bacillus subtilis]; catechol + H2O -> ? (strong transxylosylation activity) [Bacillus subtilis]; DOPA + H2O -> ? (weak transxylosylation activity) [Bacillus subtilis]; dopamine + H2O -> ? (weak transxylosylation activity) [Bacillus subtilis]; fructose + H2O -> ? (weak transxylosylation activity) [Bacillus subtilis]; gallic acid + H2O -> ? (strong transxylosylation activity) [Bacillus subtilis]; glucose + H2O -> ? (weak transxylosylation activity) [Bacillus subtilis, Bacillus subtilis KT12]; hydroquinone + H2O -> ? (strong transxylosylation activity) [Bacillus subtilis]; lactose + H2O -> ? (strong transxylosylation activity) [Bacillus subtilis, Bacillus subtilis KT12]; maltose + H2O -> ? (strong transxylosylation activity) [Bacillus subtilis, Bacillus subtilis KT12]; mannitol + H2O -> ? (weak transxylosylation activity) [Bacillus subtilis]; displays no transxylosylation activity toward xylitol, cellulose, chitin, chitosan, pectin, sorbitol, ribose, phenol, guaiacol, o-nitorphenol, vanilin and alcoholic compounds (methanol, ethanol, ethylene grecol and grecerol) [Bacillus subtilis, Bacillus subtilis KT12]; nutrient broth + H2O -> ? (strong transxylosylation activity) [Bacillus subtilis]; phloroglucinol + H2O -> ? (weak transxylosylation activity) [Bacillus subtilis]; pyrogallol + H2O -> ? (strong transxylosylation activity) [Bacillus subtilis]; resorcinol + H2O -> ? (weak transxylosylation activity) [Bacillus subtilis]; starch + H2O -> ? (strong transxylosylation activity) [Bacillus subtilis]; sucrose + H2O -> D-fructose + D-glucose (strong transxylosylation activity) [Bacillus subtilis, Bacillus subtilis KT12]; xylooligosaccharide + H2O -> ? (weak transxylosylation activity) [Bacillus subtilis]; xylose + H2O -> ? (weak transxylosylation activity) [Bacillus subtilis]
Metals and ions: Fe2+ (strongly activates transxylosylation activity) [Bacillus subtilis]; other metalions than Fe2+ have an insignificant effect on transxylosylation activity [Bacillus subtilis]
Inhibitors (-): Ba2+ (inhibits hydrolysis activity) [Bacillus subtilis]; Ca2+ (completely inhibits hydrolysis activity) [Bacillus subtilis]; Co2+ (inhibits hydrolysis activity) [Bacillus subtilis]; Cu2+ (inhibits hydrolysis activity) [Bacillus subtilis]; EDTA (completely inhibits hydrolysis activity) [Bacillus subtilis]; Mg2+ (inhibits hydrolysis activity) [Bacillus subtilis]; Mn2+ (inhibits hydrolysis activity) [Bacillus subtilis]; hydrolytic activity almost entirely inhibits at acidic pH [Bacillus subtilis]; Zn2+ (completely inhibits hydrolysis activity) [Bacillus subtilis]
Subunits: monomer (1 * 20000, SDS-PAGE and HPLC) [Bacillus subtilis]
Molecular weight: 20000 Da (1 * 20000, SDS-PAGE and HPLC) [Bacillus subtilis]
Temperature range: 40-60 °C (transxylosylation and hydrolysis activities are optimal at temperatures of 60°C and 40°C, respectively) [Bacillus subtilis]
pI: 7.5 (IEF-PAGE) [Bacillus subtilis]
pH stability: 4-11 (near constant transxylosylation activity) [Bacillus subtilis]
Purification: by ammonium sulfate fractionation, centrifugation and gel filtration, 7.7fold [Bacillus subtilis]
Application: the Bacillus sp. KT12 xylanolytic enzyme is a suitable enzyme for the synthesis of polyphenyl beta-oligoxylosides [Bacillus subtilis]

Watanabe, S.; Viet, D.N.; Kaneko, J.; Kamio, Y.; Yoshida, S. Cloning, expression, and transglycosylation reaction of Paenibacillus sp. strain W-61 xylanase 1 (2008), Biosci. Biotechnol. Biochem., 72, 951-958.
Organisms: Paenibacillus sp.
Substrates and products: no activity with xylobiose and xylotriose; oat spelt xylan + H2O -> ?; xyloheptaose + H2O -> xylotriose + ?; xylohexaose + H2O -> 2 xylotriose; xylopentaose + H2O -> xylobiose + xylotriose + xylotetraose; xylotetraose + H2O -> xylobiose + xylotriose
Specific activity: 130.4 µmol/min/mg (purified enzyme toward oat spelt xylan)
Molecular weight: 20280 Da (sequence analysis)
Cloning: into vector pUC119 and transformation of Escherichia coli DH5alpha. Into the NcoI site of pTrc99A and expressed in Escherichia coli BL21 CodonPlusR-RIL
Purification: by gel filtration to homogeneity with a purification yield of 11.3%
Application: industry (oligoglycosides have excellent properties as both surfactants and biodegradability enhancers, whereby Xyn1 is probably useful for such synthesis, since Xyn1 has high transglycosylation activity)

Jommuengbout, P.; Pinitglang, S.; Kyu, K.L.; Ratanakhanokchai, K. Substrate-binding site of family 11 xylanase from Bacillus firmus K-1 by molecular docking (2009), Biosci. Biotechnol. Biochem., 73, 833-839.
Organisms: Cytobacillus firmus, Cytobacillus firmus K-1
Substrates and products: larchwood xylan + H2O -> xylobiose + xylotriose + ? [Cytobacillus firmus, Cytobacillus firmus K-1]; xylobiose and xylotriose do not bind at the cleft of Xyn11A [Cytobacillus firmus, Cytobacillus firmus K-1]; xyloheptaose + H2O -> xylotriose + xylotetraose + ? [Cytobacillus firmus, Cytobacillus firmus K-1]; xylohexaose + H2O -> xylotriose + xylotriose [Cytobacillus firmus, Cytobacillus firmus K-1]; xylopentaose + H2O -> xylobiose + xylotriose [Cytobacillus firmus, Cytobacillus firmus K-1]; xylotetraose + H2O -> xylobiose + xylotriose [Cytobacillus firmus]
Inhibitors (-): xylobiose (acts as the end product inhibitor of Xyn11A) [Cytobacillus firmus]; xylotriose (acts as the end product inhibitor of Xyn11A) [Cytobacillus firmus]
Subunits: monomer (1 * 23000, SDS-PAGE) [Cytobacillus firmus]
Molecular weight: 23000 Da (1 * 23000, SDS-PAGE) [Cytobacillus firmus]
Purification: by affinity chromatography [Cytobacillus firmus]
Application: degradation (the substrate binding site of Xyn11A probably contains six subsites. Aromatic residues Tyr165, Trp9, Tyr69, Tyr80, Tyr65, Tyr88 and Tyr173 play an important role in the six subsites of Xyn11A) [Cytobacillus firmus]

Umemoto, H.; Ihsanawati, H.; Inami, M.; Yatsunami, R.; Fukui, T.; Kumasaka, T.; Tanaka, N.; Nakamura, S. Improvement of alkaliphily of Bacillus alkaline xylanase by introducing amino acid substitutions both on catalytic cleft and protein surface (2009), Biosci. Biotechnol. Biochem., 73, 965-967.
Organisms: Bacillus sp. 41M-1
Substrates and products: birchwood xylan + H2O -> ?
Variants: DELTAXBD, consists of the catalytic domain only and corresponds to ALa1-Pro222 of XynJ. Mutants DELTAXBDR5 and DELTAXBDK51R/R5 show about 50% activity of that of DELTAXBD and have optima of pH 9.0 and 9.5, respectively. Reinforcing the characteristic salt bridge in the catalytic cleft and introducing excess Arg residues on the protein surface shift the optimum pH of the wild-type enzyme from 8.5 to 9.5. Mutant DELTAXBDK51R exhibit almost the same temperature profile and temperature optimum as DELTAXBD. The temperature optima of mutants DELTAXBDR5 and DELTAXBDK51R/R5 are both 60°C. Mutants show lower specific activity than DELTAXBD at 37-60°C, but they show apparently higher activity at 65°C. Introduction of excess Arg residues on the protein surface increase the thermostability of DELTAXBD
pH optimum: 8.5 (wild-type DELTAXBD)
Temperature optimum: 55 °C (wild-type DELTAXBD)
Cloning: plasmids pET-DELTAXBD, pET-DELTAXBDR5 and pET-DELTAXBDK51R/R5 expressed in Escherichia coli BL21(DE3)

Wang, Q.; Xia, T. Enhancement of the activity and alkaline pH stability of Thermobifida fusca xylanase A by directed evolution (2008), Biotechnol. Lett., 30, 937-944.
Organisms: Thermobifida fusca
Substrates and products: xylan + H2O -> ?
kcat: 86 s-1 for xylan (wild-type); 225 s-1 for xylan (mutant 2TfxA98)
Specific activity: 506 µmol/min/mg (mutant G25P); 565 µmol/min/mg (mutant T21A); 686 µmol/min/mg (wild-type); 851 µmol/min/mg (mutant G217L); 896 µmol/min/mg (mutant I91T); 940 µmol/min/mg (mutant V87P); 1108 µmol/min/mg (mutant 2TfxA98)
Variants: G217L (increases activity and alkaline pH stability to some extent); G25P (mainly leads to increase in alkaline pH stability without improving the specific activity); I91T (results in the main contribution to catalytic activity rather than alkaline pH stability); T21A (mainly leads to increase in alkaline pH stability without improving the specific activity); T21A/G25P/V87P/J91T/G217L (mutant 2TfxA98, with approximately 12fold increased kcat/Km and 4.5fold decreased Km compared with its parent. Mutant 2TfxA98 inherits its thermostability from parent TfxA and enhances its alkaline pH stability through DNA shuffling. 2Tfx98 has significantly improved catalytic activities in performing the xylan hydrolysis. It is most active at 75°C, almost the same as the parental TfxA, but 2TfxA98 produces 1.9 times more reducing sugar than TfxA at 75°C of pH 9.0); V87P (significantly improves both the activity and alkaline pH stability)
Thermal stability: 70 °C (both recombinant TfxA and mutant 2TfxA98 are stable at 70°C during 30 min incubation, although the mutant is slightly less stable than the parent at 70°C after 30 min of incubation)
Cloning: TfxA-cat gene cleaved by BamHI and PstI and ligated with vector pQE30
Purification: recombinant TfxA and the mutants purified to homogeneity on nickel-chelating column
Application: industry (DNA shuffling improves the catalytic activity and alkaline pH stability of Thermobifida fusca xylanase A toward the hydrolysis of xylan evolved enzyme 2TfxA98 can meet the requirements of biobleaching by its stability and activation under conditions of alkaline and high temperatures)

Lee, C.C.; Kibblewhite-Accinelli, R.E.; Smith, M.R.; Wagschal, K.; Orts, W.J.; Wong, D.W. Cloning of Bacillus licheniformis xylanase gene and characterization of recombinant enzyme (2008), Curr. Microbiol., 57, 301-305.
Organisms: Bacillus licheniformis, Bacillus licheniformis MS5-14
Substrates and products: birchwood xylan + H2O -> ? (highest activity against birchwood xylan) [Bacillus licheniformis, Bacillus licheniformis MS5-14]; has negligible activity against insoluble and soluble cellulose substrates (avicel and carboxymethyl cellulose, respectively) and other glucose-based substrates (laminarin and lichenan) [Bacillus licheniformis, Bacillus licheniformis MS5-14]; oat spelt xylan + H2O -> ? [Bacillus licheniformis, Bacillus licheniformis MS5-14]
Activators (+): Ca2+ (stimulates activity with increasing amounts from 5 mM (16%) to 20 mM (31%)) [Bacillus licheniformis]; Co2+ (stimulates activity from 5 mM (16%) to 10 mM (26%)) [Bacillus licheniformis]; Cu2+ (stimulates activity at 5 mM by 20%) [Bacillus licheniformis]; Li+ (stimulates activity with increasing amounts from 5 mM (25%) to 20 mM (38%)) [Bacillus licheniformis]; Mg2+ (stimulates activity with increasing amounts from 5 mM (14%) to 20 mM (57%)) [Bacillus licheniformis]; Mn2+ (stimulates activity from 5 mM (27%) to 10 mM (40%)) [Bacillus licheniformis]; Fe2+ has little effect on enzyme activity from 5 mM to 10 mM [Bacillus licheniformis]; Zn2+ (stimulates activity at 5 mM by 25%) [Bacillus licheniformis]
Inhibitors (-): Cu2+ (inhibits activity from 10 mM (72%) to 20 mM (88%)) [Bacillus licheniformis]; Fe2+ (inhibits activity at 20 mM by 27%) [Bacillus licheniformis]; Mn2+ (inhibits activity at 20 mM by 25%) [Bacillus licheniformis]; Zn2+ (inhibits activity from 10 mM (7%) to 20 mM (21%)) [Bacillus licheniformis]
Molecular weight: 23400 Da (sequence analysis) [Bacillus licheniformis]
pH optimum: 6 [Bacillus licheniformis]
pH range: 5-7 [Bacillus licheniformis]
Temperature range: 40-50 °C [Bacillus licheniformis]
Thermal stability: 50 °C (is stable at temperatures up to 50°C. At 55°C, more than half of the activity is lost, and no activity remains at 60°C) [Bacillus licheniformis]
Cloning: expressed from vector pET29-MS14-X11 in Escherichia coli strain BL21(DE3)pLysE [Bacillus licheniformis]
Purification: to apparent homogeneity by gel filtration [Bacillus licheniformis]
Application: industry (the MS514-Xyn11 enzyme can be useful as an additive to mixtures designed to hydrolyze biomass as well as in applications for which it is desirable to maintain cellulose structure) [Bacillus licheniformis]

Perez-Avalos, O.; Sanchez-Herrera, L.M.; Salgado, L.M.; Ponce-Noyola, T. A bifunctional endoglucanase/endoxylanase from Cellulomonas flavigena with potential use in industrial processes at different pH (2008), Curr. Microbiol., 57, 39-44.
Organisms: Cellulomonas flavigena, Cellulomonas flavigena CDBB-531
Natural substrates and products: or beta-1,4-glycosidic linkages in major plant structural polysaccharides [Cellulomonas flavigena, Cellulomonas flavigena CDBB-531]
Substrates and products: birchwood xylan + H2O -> D-xylose + L-arabinose + xylobiose + ? [Cellulomonas flavigena, Cellulomonas flavigena CDBB-531]; remazol brilliant blue xylan + H2O -> ? [Cellulomonas flavigena, Cellulomonas flavigena CDBB-531]; Remazol brilliant blue-carboxymethylcellulose + H2O -> D-glucose + cellobiose + cellotriose + cellotetraose + high-molecular-mass oligosaccharides (product: cellulose activity) [Cellulomonas flavigena, Cellulomonas flavigena CDBB-531]; xylan + H2O -> D-xylose + xylobiose + high-molecular-mass oligoxyloside (xylan from birchwood; product: xylanase activity) [Cellulomonas flavigena, Cellulomonas flavigena CDBB-531]
Inhibitors (-): phosphate buffer (has a negative effect on the xylanase activity, as it reduces the activity around to 60%) [Cellulomonas flavigena]
KM: KM for substrate Remazol brilliant blue-carboxymethylcellulose: 0.16 mg/ml, KM for substrate xylose: 0.72 mg/ml [Cellulomonas flavigena]
Subunits: x * 49000, SDS-PAGE [Cellulomonas flavigena]; monomer (1 * 49000, SDS-PAGE) [Cellulomonas flavigena]
Molecular weight: 49000 Da (SDS-PAGE) [Cellulomonas flavigena]
pH optimum: 7 (highest xylanase activity in citrate-phosphate buffer, 10% less activity than in Tris-HCl) [Cellulomonas flavigena]; 9 (highest activity at pH 9 in Tris-HCl buffer, whereas in citrate-phosphate buffer at pH 7 the best activity is 90% of that observed in Tris-HCl) [Cellulomonas flavigena]; 9 (highest xylanase activity in Tris-HCl buffer) [Cellulomonas flavigena]
pH range: 5-10 (pH 5-7: sodium citrate-phosphate buffer, pH 5-8: phosphate buffer, pH 7-10: Tris-HCl buffer) [Cellulomonas flavigena]
Temperature optimum: 50 °C [Cellulomonas flavigena]; 50 °C (xylanase activity) [Cellulomonas flavigena]
Temperature range: 30-70 °C [Cellulomonas flavigena]
pI: 4.3 (isoelectric focusing) [Cellulomonas flavigena]; 4.3 (isoelectric focusing in 5% polyacrylamide gel, pH 3.5-10 Ampholine, 200 V, 50 min, bands visualized with Coomassie brilliant blue G250 or silver staining, standard proteins of pI 3.5-9.3) [Cellulomonas flavigena]
Cloning: Escherichia coli DH5alpha as transforming host, Escherichia coli XLI-Blue MRA (P2), cloning vector pBluescript SKII, 37°C, Luria-Bertoni broth [Cellulomonas flavigena]
Purification: by gel filtration to apparent homogeneity, 39fold with 11% yield [Cellulomonas flavigena]; centrifuged supernatant concentrated with membrane filter, applied to Bio-Gel P100 gel filtration column, cellulolytic fractions pooled, lyophilized, dissolved, loaded onto hydroxylapatite column, last steps repeated, 4°C, purity monitored by SDS-PAGE and isoelectric focusing [Cellulomonas flavigena]
Application: Cellulomonas flavigena CDBB-531 secrets a bifunctional cellulase/xylanase [Cellulomonas flavigena]

Stephens, D.E.; Singh, S.; Permaul, K. Error-prone PCR of a fungal xylanase for improvement of its alkaline and thermal stability (2009), FEMS Microbiol. Lett., 293, 42-47.
Organisms: Thermomyces lanuginosus
Inhibitors (-): native XynA loses 80% activity after 90 min at 80°C and 70% activity at pH 10
Variants: A54T (when exposed to 80°C for 90 min the mutant displays a low stability and retains only 10% of its activity. It is extremely alkali tolerant. After 90 min at pH 10 it retains 93% of its activity. It has catalytic activity almost comparable to the wild-type); K30E/W40R/T57A/K80R (thermostable mutant, when exposed to 80°C for 90 min it displays 75% retention of its total activity. The mutant loses nearly 60% of its activity under extremely alkaline conditions (after 90 min at pH 10). It has a much lower activity as compared to the wild-type)
Cloning: xynA cloned from a genomic library into pBluescript. Extraneous fungal DNA upstream and downstream of xynA and the lacZ fusion partner removed by PCR. After PCR, cleavage and recloning, and the plasmid transformed into Escherichia coli XL1 Blue MRF'
Application: industry (variants with improved thermal and alkaline stability are ideal candidates for DNA shuffling experiments to produce a robust xylanase for industrial application)

Hernandez, A.; Lopez, J.C.; Santamaria, R.; Diaz, M.; Fernandez-Abalos, J.M.; Copa-Patino, J.L.; Soliveri, J. Xylan-binding xylanase Xyl30 from Streptomyces avermitilis: cloning, characterization, and overproduction in solid-state fermentation (2008), Int. Microbiol., 11, 133-141.
Organisms: Streptomyces avermitilis, Streptomyces avermitilis CECT 3339, Streptomyces lividans, Streptomyces lividans 66, Thermomyces lanuginosus
Substrates and products: arabinoxylan + H2O -> ? [Thermomyces lanuginosus]; arabinoxylan + H2O -> ? (highest production of xylanase activity after approximately 3 days of incubation. Only the heavier protein band (42.8 kDa) binds to the substrate) [Streptomyces avermitilis, Streptomyces avermitilis CECT 3339]; rye bran + H2O -> ? (low activity with Streptomyces lividans carrying empty vector pN702GEM3) [Streptomyces lividans, Streptomyces lividans 66]; rye bran + H2O -> ? (maximum production of xylanase occurs after 144 h of incubation. When waterwashed rye bran is used as substrate, maximum production is reached after 216 h) [Streptomyces avermitilis, Streptomyces avermitilis CECT 3339]; wheat bran + H2O -> ? (low activity with strain Streptomyces lividans carrying empty vector pN702GEM3) [Streptomyces lividans, Streptomyces lividans 66]; wheat bran + H2O -> ? (when waterwashed wheat bran is used as substrate, maximum production is reached after 216 h) [Streptomyces avermitilis, Streptomyces avermitilis CECT 3339]
Inhibitors (-): modular endoxylanase containing a xylan-binding domain, which after processing in the culture supernatant loses the afore mentioned domain and thus its capacity to bind xylan. Sharp decrease (up to 50%) in activity after 15 min of incubation at 70 or 80°C [Streptomyces avermitilis]
Subunits: 1 * 42800, SDS-PAGE, 1 * 35000, SDS-PAGE. Heavier protein band (42.8 kDa) is observed after 12 h of culture, while the lighter band (35 kDa) appears 12 h later [Streptomyces avermitilis]
Molecular weight: 35000 Da (1 * 42800, SDS-PAGE, 1 * 35000, SDS-PAGE. Heavier protein band (42.8 kDa) is observed after 12 h of culture, while the lighter band (35 kDa) appears 12 h later) [Streptomyces avermitilis]; 42800 Da (1 * 42800, SDS-PAGE, 1 * 35000, SDS-PAGE. Heavier protein band (42.8 kDa) is observed after 12 h of culture, while the lighter band (35 kDa) appears 12 h later) [Streptomyces avermitilis]; 47000 Da (sequence analysis, xyl30 ORF) [Streptomyces avermitilis]
pH optimum: 7.5 (purified heavier protein band (42.8 kDa)) [Streptomyces avermitilis]
Temperature optimum: 60 °C (purified heavier protein band (42.8 kDa)) [Streptomyces avermitilis]
Temperature range: 20-80 °C (purified heavier protein band (42.8 kDa), more than 50% of maximum activity) [Streptomyces avermitilis]
pI: 6.3 [Streptomyces avermitilis]
pH stability: 3-9 (purified heavier protein band (42.8 kDa), retains more than 50% of its activity) [Streptomyces avermitilis]
Thermal stability: 70 °C (purified heavier protein band (42.8 kDa), retains more than 40% after a 1 h incubation at 70°C. Retains 35% of its activity after a 1 h incubation at 87°C) [Streptomyces avermitilis]
Cloning: 3588-bp BamHI-XbaI fragment containing genes xyl30 and hd30 introduced into the pN702GEM3 plasmid and overexpressed in Streptomyces lividans strain 66 [Streptomyces avermitilis]
Purification: heavier protein band (42.8 kDa) partially purified [Streptomyces avermitilis]
Application: industry (high production yields of the modular xylanase Xyl30 by solid-state fermentation and its biochemical features make it a good candidate for use in industrial applications) [Streptomyces avermitilis]

Enzyme: EC 3.2.1.8: endo-1,4-beta-xylanase.
Maalej 2009a, Names used: xylanase
Li 2008a, Names used: xylanase; XynBS27
Liu 2008b, Protein: xynS20 (A8TGA1)
Liu 2008b, Names used: xylanase; XynS20
Li 2008b, Protein: xynAS9 (B4XVN1)
Li 2008b, Names used: xylanase; XynAS9
Manimaran 2009, Protein: isolate SSBP
Manimaran 2009, Names used: xylanase
Li 2009b, Protein: xynAS27 (C3RYK8)
Li 2009b, Names used: xylanase; XynAS27
Ziaie-Shirkolaee 2008, Protein: isolate SSBP [Thermomyces lanuginosus]
Ziaie-Shirkolaee 2008, Names used: xylanase [Thermomyces lanuginosus, synthetic construct]
Chiku 2008, Protein: Q45VU2 [Bacillus subtilis, Bacillus subtilis KT12]
Chiku 2008, Names used: endoxylanase [Aspergillus niger, Trichoderma viride, Penicillium expansum, Bacillus subtilis]; xylanase [Aspergillus niger, Trichoderma viride, Penicillium expansum, Bacillus subtilis]
Watanabe 2008, Names used: xylanase 1; Xyn1
Jommuengbout 2009, Names used: family 11 xylanase [Cytobacillus firmus]; Xyn11A [Cytobacillus firmus]
Umemoto 2009, Protein: xynJ (Q9RC94)
Umemoto 2009, Names used: xylanase J; XynJ
Wang 2008, Names used: xylanase A
Lee 2008, Protein: xyn11 (B5SYI8) [Bacillus licheniformis, Bacillus licheniformis MS5-14]
Lee 2008, Names used: xylanase [Bacillus licheniformis]; Xyn11 [Bacillus licheniformis]
Perez-Avalos 2008, Protein: cnO (A1XM14) (cnO (A1XM14): fragment of 387 bp, part of the gene cxo; CDBB-531) [Cellulomonas flavigena, Cellulomonas flavigena CDBB-531]
Perez-Avalos 2008, Names used: beta-1,4-endoxylanase [Cellulomonas flavigena]; bifunctional cellulase/xylanase [Cellulomonas flavigena]; endoxylanase [Cellulomonas flavigena]; xylanase [Cellulomonas flavigena]
Stephens 2009, Protein: strain DSM 5826
Stephens 2009, Names used: xylanase; XynA
Hernandez 2008, Protein: xyl30 (Q9X584) [Streptomyces avermitilis, Streptomyces avermitilis CECT 3339]
Hernandez 2008, Names used: endoxylanase [Streptomyces lividans, Thermomyces lanuginosus, Streptomyces avermitilis]; Xyl30 [Streptomyces avermitilis]; xylanase [Streptomyces lividans, Thermomyces lanuginosus, Streptomyces avermitilis]